Regulon: XltR regulon
Species: Yersinia pestis KIM
Database: RegPrecise 3
Biological process: Xylitol utilization
Effector: Xylitol
Regulator family: LacI
Regulator locus tag: y1690
Regulog: XltR - Enterobacteriales
Regulator type: Transcription factor
Regulation mode: repressor
Size: 4 genes in 1 operons
Method: comparative genomics reconstruction; positions are relative to the first gene's start codon

Regulated operons:
Operon xltF-xltC-xltA-xltB
  Site: CAATGTTTACGTTGTCATTT at 8 (score 6.5)
  xltF (y1686): Xylitol dehydrogenase (EC 1.1.1.9)
  xltC (y1687): Xylitol ABC transporter, periplasmic substrate-binding protein
  xltA (y1688): Xylitol ABC transporter, ATP-binding component
  xltB (y1689): Xylitol ABC transporter, permease component
